UMP biosynthesis via salvage pathway in Finegoldia magna (strain ATCC 29328 / DSM 20472 / WAL 2508) (Peptostreptococcus magnus)

Class: Pyrimidine metabolism

Sub-pathway: UMP from uracil
Step 1 of 1: Uracil phosphoribosyltransferase, gene upp (FMG_1081), UniProt B0S2A9, EC 2.4.2.9
  UMP + diphosphate = 5-phospho-alpha-D-ribose 1-diphosphate + uracil [RHEA:13017]
  Cofactors: Mg(2+)
  Regulation: Allosterically activated by GTP.
  Evidence for the pathway: by sequence model
